Published model iCB925: Selenoamino acid metabolism
Organism: an organism that the file does not name
2 reactions and 4 genes.
The model file names no subsystems; reactions are grouped by the subsystem or pathway that their identifiers have in BiGG, VMH, KEGG or MetaCyc, so a group may be only a fragment of its pathway.

1. Selenate adenylyltransferase, EC 2.7.7.4
   atp + h + sel <=> adsel + ppi  (cytoplasm)
   Genes: Cbei_4186 or Cbei_4187

2. Selenomethionine adenosyltransferase, EC 2.5.1.6
   atp + h2o + selmeth => pi + ppi + seasmet  (cytoplasm)
   Genes: Cbei_0428 or Cbei_4050